OSBPL11: innate immunity interactions
Curated in InnateDB. Organism: Homo sapiens.

- APP interacts with OSBPL11 (physical association). protein array, PMID 21832049